TAS2R42: pathway-derived functional interactions
Reactome functional interaction network. Organism: Homo sapiens.

- TAS2R42 is functionally linked, without direction, to [same complex, shared input] GNAI1, GNAI2, GNAI3, GNAT3, GNB1, GNG2.
- TAS2R42 is inhibited by (-) [inhibition] GPSM1, GPSM3.